MNXR148520: Peptide-tryptophan:oxygen 2,3-oxidoreductase (decyclizing)

Reaction: O2 (MNXM735438) + Peptide tryptophan (MNXM738632) = Peptide formylkynurenine (MNXM741258)
Mass and charge balanced.
Compounds:
- O2 (MNXM735438; chebi:15379), O2, charge 0, SMILES O=O
- Peptide tryptophan (MNXM738632; seedM:cpd12168), C12H11N3O2*2, charge 0, SMILES [*]NC(=O)[C@H](CC1=CNC2=CC=CC=C12)NC([*])=O
- Peptide formylkynurenine (MNXM741258; keggC:C03529), C12H11N3O4*2, charge 0, SMILES [*]NC(=O)[C@H](CC(=O)C1=CC=CC=C1NC=O)NC([*])=O
EC numbers: 1.13.11.26 (peptide-tryptophan 2,3-dioxygenase)

The same reaction in each source database:
- ModelSEED rxn06561 (Peptide-tryptophan:oxygen 2,3-oxidoreductase (decyclizing); R04032): O2 + Peptide tryptophan = Peptide formylkynurenine
